MEN 11420
Homo sapiens, Comparative Toxicogenomics Database, MeSH C107754

MEN 11420 binds to protein:
- TACR2 (PMID 15925360)
